Organism: Escherichia coli K-12 MG1655
EC: 2.4.1.1
General function: Involved in phosphorylase activity
Specific function: Phosphorylase is an important allosteric enzyme in carbohydrate metabolism. Enzymes from different sources differ in their regulatory mechanisms and in their natural substrates. However, all known phosphorylases share catalytic and structural properties

Reactions
Glycogen + Phosphate => Glucose 1-phosphate (PMID 21988831)
Phosphate <=> Glucose 1-phosphate (R01821, R06050)
Glycogen + Phosphate => Alpha-D-glucose 1-phosphate + Dextrin
branching glycogen + Phosphate => Glucose 1-phosphate

Metabolites
1,4-alpha-D-glucan; Dextrin; Glucose 1-phosphate; Glycogen; Inorganic phosphate; Phosphate

Gene Ontology
Function: binding; catalytic activity; cofactor binding; phosphorylase activity; pyridoxal phosphate binding; transferase activity; transferase activity, transferring glycosyl groups; transferase activity, transferring hexosyl groups
Process: carbohydrate metabolic process; metabolic process; primary metabolic process

References
PMID 9278503, PMID 2645169, PMID 16738553, PMID 3097003, PMID 2975249, PMID 3047129

Protein: Glycogen phosphorylase (glgP, b3428, UniProt P0AC86)